Type: complex
Organism: Homo sapiens

Curated causal relations that act on it:
1. ECM (stimulus) up-regulates [this complex].
  Evidence (PMID 30889378; Homo sapiens): Upon binding to the extracellular matrix (ECM), the integrins organize the cytoskeleton and activate intracellular signaling, regulating complex cellular behaviors, including survival, proliferation, migration, and various cell fate transitions
2. TGFBI (Transforming growth factor-beta-induced protein ig-h3) up-regulates the activity of [this complex].
  Evidence (PMID 25786978; Mus musculus, endothelial progenitor cell): First, EPCs incorporated into the neovascular region recognize the TGFBIp secreted by cells in the environment via binding to integrins a4 and a5. Second, binding of TGFBIp to integrins in EPCs induces phosphorylation of intracellular signaling molecules in a pathway necessary for TGFBIp-mediated angiogenic activity of EPCs. In addition, binding of TGFBIp to integrins activates the NF-kappaB signaling pathway that induces expression of DLL1 and JAG1 in EPCs.
3. Kindlin (protein family: FERMT3, FERMT2, FERMT1) up-regulates the activity of [this complex] by binding.
  Evidence (PMID 29544897; Homo sapiens): Kindlins bind with β-integrin cytoplasmic tails and execute broad biological functions including directed cell migration, proliferation, differentiation and survival.
4. MDK (Midkine) up-regulates the activity of [this complex] by binding.
  Evidence (PMID 24694599; Homo sapiens): MK induces migration of osteoblastic cells and neurite outgrowth of embryonic neurons through the α4β1- and α6β1-integrins which can be inhibited by anti-α4 antibody and anti-α6 antibody respectively.53) Unlike MK, PTN interacts with integrin ανβ3, and the binding is cell adhesion motif-RGD independent.
5. TLN1 (Talin-1) up-regulates the activity of [this complex] by binding.
  Evidence (PMID 19118207; Mus musculus, blood platelet): Over the past 10 years, the binding of talin to the cytoplasmic tail of integrin-β subunits has been established to have a key role in integrin activation. Binding of the phosphotyrosinebinding (PTB)-domain-like subdomain of the protein 4.1, ezrin, radixin, moesin (FERM) domain of talin to the conserved WxxxNP(I/L)Y motif of the β-integrin tail permits additional weaker interactions between talin and the membrane-proximal region of the tail that trigger integrin activation, probably through the disruption of inhibitory interactions between α- and β-subunit cytoplasmic tails.
6. VCAM1 (Vascular cell adhesion protein 1) up-regulates the activity of [this complex] by binding.
  Evidence (PMID 12123670; Homo sapiens): We have developed a cell-free assay for binding of solubilized beta1 integrins to their physiologically relevant ligands using an electrochemiluminescent detection method Binding was clearly optimal for the presumed physiological ligands, i.e., collagen IV for a1b1, collagen I for a2b1, VCAM-Ig for a4b1, fibronectin (the 120-kDa cell attachment fragment was used) for a5b1, and laminin for a6b1.
7. DOK1 (Docking protein 1) down-regulates the activity of [this complex] by binding.
  Evidence (PMID 19118207; Homo sapiens): Integrins also bind to many PTBdomain-containing proteins (Calderwood et al., 2003) – including Dok1 and integrincytoplasmic-domain-associated protein 1 (ICAP1) – and these can compete with talin for binding to integrin and so can impair activation
8. ITGB1BP1 (Integrin beta-1-binding protein 1) down-regulates the activity of [this complex] by binding.
  Evidence (PMID 19118207; Homo sapiens): Integrins also bind to many PTBdomain-containing proteins (Calderwood et al., 2003) – including Dok1 and integrincytoplasmic-domain-associated protein 1 (ICAP1) – and these can compete with talin for binding to integrin and so can impair activation
9. ITGA4 (Integrin alpha-4) is a component of [this complex].
  Evidence (PMID 16988024): Integrins are one of the major families of cell adhesion receptors (Humphries, 2000; Hynes, 2002). All integrins are non-covalently-linked, heterodimeric molecules containing an α and a β subunit. Both subunits are type I transmembrane proteins, containing large extracellular domains and mostly short cytoplasmic domains (Springer and Wang, 2004; Arnaout et al., 2005). Mammalian genomes contain 18 α subunit and 8 β subunit genes, and to date 24 different α,β combinations have been identified at the protein level. Although some subunits only appear in a single heterodimer, twelve integrins contain the β1 subunit, and five contain αV.
10. ITGB1 (Integrin beta-1) is a component of [this complex].
  Evidence (PMID 16988024): Integrins are one of the major families of cell adhesion receptors (Humphries, 2000; Hynes, 2002). All integrins are non-covalently-linked, heterodimeric molecules containing an α and a β subunit. Both subunits are type I transmembrane proteins, containing large extracellular domains and mostly short cytoplasmic domains (Springer and Wang, 2004; Arnaout et al., 2005). Mammalian genomes contain 18 α subunit and 8 β subunit genes, and to date 24 different α,β combinations have been identified at the protein level. Although some subunits only appear in a single heterodimer, twelve integrins contain the β1 subunit, and five contain αV.

Regulated entity: A4/b1 integrin
Identifier: SIGNOR-C162
Members: ITGB1, ITGA4